ARFGAP1: innate immunity interactions
Curated in InnateDB. Organism: Homo sapiens.

APP physically associates with ARFGAP1 (physical association). protein array, PMID 21832049